Organism: Danio rerio

Receptors in cell-cell communication lists:
- cntn4: listed by ConnectomeDB2025; PMID 34958801
- cntn5 (Contactin-5): listed by ConnectomeDB2025; inferred from the human pair; PMID 34958801

Ligand: aplp2